High Diversity of Glycosphingolipid Glycans of Colorectal Cancer Cell Lines Reflects the Cellular Differentiation Phenotype
High Diversity of Glycosphingolipid Glycans of Colorectal Cancer Cell Lines Reflects the Cellular Differentiation Phenotype. Di Wang, et al. Mol Cell Proteomics. 2022 Jun;21(6):100239. PMC9157004, F4

Differences in the expression of GSL glycans between colon-like and undifferentiated CRC cell lines including the relevant genes involved in the biosynthetic pathway. The main subgroups of GSL glycans globo-series, gangliosides, and (neo)lacto-series are presented in green, purple, and gray rectangles, respectively. GTs that correlated positively with corresponding glycosylation features or subgroups of GSL glycome are marked in red. TFs upregulated in colon-like cell lines or undifferentiated cell lines are indicated in bold blue or bold green, respectively. Underlined TFs indicate a significant positive correlation with the expression of certain GTs. Dashed green and blue rectangles indicate the high expression of corresponding glycosylation feature in undifferentiated cell lines and colon-like cell lines, respectively. The display of gangliosides on a white background indicates a similar expression for both classifications. Double arrows display that glycans can be further elongated. CRC, colorectal cancer; GSL, glycosphingolipid; GT, glycosyltransferase; TF, transcription factor.

Automatic matches of the figure's words to Homo sapiens gene names (unchecked): ST6GAL1, FUT1, FUT2, MLLT10, SIX4, MSX1, ZNF286A, B3GALT5, B3GALNT1, A4GALT, B3GNT5, B4GALNT1, ST8SIA1, FUT3, ST3GAL5, CDX1, ETS2, HNF1A, HNF4A, MECOM, MYB, ST3GAL6
